Curated chemical-gene interactions, Comparative Toxicogenomics Database
Organism: Homo sapiens

The compound results in decreased activity of protein:
- ALOX5 (PMID 8452572)

Compound: ICI 211965 (MeSH C069794)
